Compound: 4-Deoxy-beta-D-gluc-4-enuronosyl-(1,3)-N-acetyl-D-galactosamine 6-sulfate
KEGG compound C04865
Also called: beta-D-4-Deoxy-Delta4-GlcAp-(1->3)-D-GalNAc6S

## Properties
  Formula: C14H21NO14S
  Exact mass: 459.0683
  Mol weight: 459.38

## Reactions
  4-Deoxy-beta-D-gluc-4-enuronosyl-(1,3)-N-acetyl-D-galactosamine 6-sulfate + H2O <=> 4-Deoxy-beta-D-gluc-4-enuronosyl-(1,3)-N-acetyl-D-galactosamine + Sulfate (R03518, EC 3.1.6.10)
  4-Deoxy-beta-D-gluc-4-enuronosyl-(1,3)-N-acetyl-D-galactosamine 6-sulfate + H2O <=> 5-Dehydro-4-deoxy-D-glucuronate + N-Acetyl-D-galactosamine 6-sulfate (R10867, EC 3.2.1.180)
  Chondroitin 6-sulfate <=> n 4-Deoxy-beta-D-gluc-4-enuronosyl-(1,3)-N-acetyl-D-galactosamine 6-sulfate (R10872, EC 4.2.2.20, 4.2.2.21)

## Comment
  Same as: G00367

## Cross-references
  PubChem: 7420
  ChEBI: 16735
  J-GLOBAL: J2.756.383J
